(1-(5-hydropentyl)indol-3-yl)-(1-naphthyl)methanone
Homo sapiens, Comparative Toxicogenomics Database, MeSH C586534

Effects on cell and tissue processes:
- Disulfiram inhibits the reaction [[NAD results in increased xenobiotic metabolic process] which results in increased oxidation of (1-(5-hydropentyl)indol-3-yl)-(1-naphthyl)methanone], in Liver, Cytosol (PMID 27421777)
- Fomepizole inhibits the reaction [[NAD results in increased xenobiotic metabolic process] which results in increased oxidation of (1-(5-hydropentyl)indol-3-yl)-(1-naphthyl)methanone], in Liver, Cytosol (PMID 27421777)
- [NADP results in increased xenobiotic metabolic process] which results in increased hydroxylation of (1-(5-hydropentyl)indol-3-yl)-(1-naphthyl)methanone, in Microsomes, Liver (PMID 27421777)
- [NAD results in increased xenobiotic metabolic process] which results in increased oxidation of (1-(5-hydropentyl)indol-3-yl)-(1-naphthyl)methanone, in Liver, Cytosol (PMID 27421777)
